CellML model, repository CardiacModelling/ical-model-review: Optimal velocity and safety of discontinuous conduction through the heterogeneous Purkinje-ventricular junction

Publication: PMID 19580741

This CellML model runs in both COR and PCEnv to reproduce the published results. The CellML model has been based on both the published paper and the original C Code the model was written in. Our thanks go to the authors Oleg and Philip for their help in curating the CellML model and getting it to reproduce their original results.
ABSTRACT: Slow and discontinuous wave conduction through non-uniform junctions in cardiac tissues is generally considered unsafe and pro-arrythmogenic. However, the relationships between tissue structure, wave conduction velocity and safety at such junctions are unknown. We develop a structurally and electrophysiologically detailed model of the canine Purkinje-ventricular junction (PVJ) and vary its heterogeneity parameters in order to determine such relationships. We show that neither very fast nor very slow conduction is safe, and there exists an optimal velocity providing the maximum safety factor of conduction through the junction. The resultant conduction time delay across the PVJ is a natural consequence of the electrophysiological and morphological differences between the Purkinje fibre and ventricular tissue. The delay allows the PVJ to accumulate and pass sufficient charge to excite the adjacent ventricular tissue, but is not long enough for the source-to-load mismatch at the junction to be enhanced over time. The observed relationships between the conduction velocity and safety factor can provide new insights into optimal conditions for wave propagation through non-uniform junctions between various cardiac tissues.
The original paper reference is cited below:
Optimal velocity and safety of discontinuous conduction through the heterogeneous Purkinje-ventricular junction, Oleg V. Aslanidi, Philip Stewart, Mark R. Boyett and Henggui Zhang, 2009, Biophysical Journal, volume 97, 20-39. PubMed ID: 19580741

Component membrane
  values: V = -83.4381 millivolt, stim_start = 100 millisecond, stim_end = 100000 millisecond, stim_period = 800 millisecond, stim_duration = 1 millisecond, stim_amplitude = -80 microA per microF
  i_stim = {stim_amplitude if time >= stim_start and time <= stim_end and time - stim_start - floor((time - stim_start) / stim_period) * stim_period <= stim_duration; otherwise 0}
  d(V)/dtime = -(i_tot + i_stim)
  i_tot = i_Na + i_Na_L + i_Ca_L + i_Ca_T + i_to_1 + i_to_2 + i_Kr + i_Ks + i_K1 + i_NaCa + i_NaK + i_Na_b + i_K_b + i_Ca_b + i_Cl_b + i_Ca_p + i_K_p
Component equilibrium_potentials
  values: r_NaK = 0.01833
  E_Na = R * T / F * ln(Na_o / Na_i)
  E_K = R * T / F * ln(K_o / K_i)
  E_Ca = R * T / (2 * F) * ln(Ca_o / Ca_i)
  E_Cl = (-R) * T / F * ln(Cl_o / Cl_i)
  E_Ks = R * T / F * ln((K_o + r_NaK * Na_o) / (K_i + r_NaK * Na_i))
Component i_Na
  values: g_Na = 8 milliS per microF, shift_INa_inact = 0 millivolt, perc_reduced_inact_for_IpNa = 0
  i_Na = g_Na * m^3 * (0.8 * h + 0.2 * j) * (V - E_Na)
Component i_Na_m_gate
  values: m = 0.00200339
  alpha_m = 0.32 * (V + 47.13) / (1 - exp((-0.1) * (V + 47.13)))
  beta_m = 0.08 * exp((-V) / 11)
  m_infinity = alpha_m / (alpha_m + beta_m)
  tau_m = 1 / (alpha_m + beta_m)
  d(m)/dtime = (m_infinity - m) / tau_m
Component i_Na_h_gate
  values: h = 0.978639
  alpha_h = {0.135 * exp((V + 80 - shift_INa_inact) / (-6.8)) if V < -40; otherwise 0}
  beta_h = {3.56 * exp(0.079 * (V - shift_INa_inact)) + 310000 * exp(0.35 * (V - shift_INa_inact)) if V < -40; otherwise 1 / (0.13 * (1 + exp((V + 10.66 - shift_INa_inact) / (-11.1))))}
  h_infinity = alpha_h * (1 - perc_reduced_inact_for_IpNa / 100) / (alpha_h + beta_h) + perc_reduced_inact_for_IpNa / 100
  tau_h = 1 / (alpha_h + beta_h)
  d(h)/dtime = (h_infinity - h) / tau_h
Component i_Na_j_gate
  values: j = 0.0986645
  alpha_j = {((-127140) * exp(0.2444 * (V - shift_INa_inact)) - 3.474e-05 * exp((-0.04391) * (V - shift_INa_inact))) * (V + 37.78) / (1 + exp(0.311 * (V + 79.23 - shift_INa_inact))) if V < -40; otherwise 0}
  beta_j = {0.1212 * exp((-0.01052) * (V - shift_INa_inact)) / (1 + exp((-0.1378) * (V + 40.14 - shift_INa_inact))) if V < -40; otherwise 0.3 * exp((-2.535e-07) * (V - shift_INa_inact)) / (1 + exp((-0.1) * (V + 32 - shift_INa_inact)))}
  j_infinity = alpha_j * (1 - perc_reduced_inact_for_IpNa / 100) / (alpha_j + beta_j) + perc_reduced_inact_for_IpNa / 100
  tau_j = 1 / (alpha_j + beta_j)
  d(j)/dtime = (j_infinity - j) / tau_j
Component i_Na_L
  values: g_Na_L = 0.037375 milliS per microF
  i_Na_L = g_Na_L * m_L^3 * h_L * (V - E_Na)
Component i_Na_L_m_L_gate
  values: m_L = 0.00200339
  alpha_m_L = 0.32 * (V + 47.13) / (1 - exp((-0.1) * (V + 47.13)))
  beta_m_L = 0.08 * exp((-V) / 11)
  m_L_infinity = alpha_m_L / (alpha_m_L + beta_m_L)
  tau_m_L = 1 / (alpha_m_L + beta_m_L)
  d(m_L)/dtime = (m_L_infinity - m_L) / tau_m_L
Component i_Na_L_h_L_gate
  values: h_L = 0.894697
  h_L_infinity = 1 / (1 + exp((V + 69) / 6.1))
  tau_h_L = 175 + 125 / (1 + exp((-(V + 25)) / 6))
  d(h_L)/dtime = (h_L_infinity - h_L) / tau_h_L
Component i_Ca_L
  values: g_Ca_L = 0.339233, p_Ca = 0.000243 cm per second
  Open_Prob = d * f * f2 * f_Ca * f_Ca2
  p_ca_eff = g_Ca_L * p_Ca
  Driving_term_ghk = z_Ca^2 * (V - 15) * F^2 / (R * T) * (gamma_Cai * Ca_r * exp(z_Ca * F * (V - 15) / (R * T)) - gamma_Cao * Ca_o) / (exp(z_Ca * F * (V - 15) / (R * T)) - 1)
  i_Ca_L = Open_Prob * p_Ca / Cm * Driving_term_ghk
Component i_Ca_L_d_gate
  values: d = 2.32222e-06
  d(d)/dtime = (d_infinity - d) / tau_d
  d_infinity = 1 / (1 + exp((-(V - 4)) / 6.74))
  tau_d = 0.59 + 0.8 * exp(0.052 * (V + 13)) / (1 + exp(0.132 * (V + 13)))
Component i_Ca_L_f_gate
  values: f = 0.998561
  d(f)/dtime = (f_infinity - f) / tau_f
  f_infinity = 1 / (1 + exp((V + 18) / 10))
  tau_f = 4 + 0.005 * (V - 2.5)^2
Component i_Ca_L_f2_gate
  values: f2 = 0.817344
  d(f2)/dtime = (f2_infinity - f2) / tau_f2
  f2_infinity = 1 / (1 + exp((V + 18) / 10))
  tau_f2 = 38 + 0.07 * (V - 18.6)^2
Component i_Ca_L_f_Ca_gate
  values: f_Ca = 0.961055
  d(f_Ca)/dtime = (f_Ca_infinity - f_Ca) / tau_f_Ca
  f_Ca_infinity = 0.3 / (1 - i_Ca_L / 0.05) + 0.55 / (1 + Ca_r / 0.003) + 0.15
  tau_f_Ca = 0.5 + 10 * 1 * Ca_MK_act / (1 * Ca_MK_act + km_Ca_MK) + 1 / (1 + Ca_r / 0.003)
Component i_Ca_L_f_Ca2_gate
  values: f_Ca2 = 0.868691
  d(f_Ca2)/dtime = (f_Ca2_infinity - f_Ca2) / tau_f_Ca2
  f_Ca2_infinity = 1 / (1 - i_Ca_L / 0.01)
  tau_f_Ca2 = 125 + 300 / (1 + exp((-i_Ca_L - 0.175) / 0.04))
Component i_Ca_T
  values: g_Ca_T = 0.13 milliS per microF
  i_Ca_T = g_Ca_T * b * g * (V - 50)
Component i_Ca_T_b_gate
  values: b = 0.000256394
  alpha_b = 1.068 * exp((V + 16.3) / 30)
  beta_b = 1.068 * exp((-(V + 16.3)) / 30)
  b_infinity = 1 / (1 + exp((-(V + 33)) / 6.1))
  tau_b = 1 / (alpha_b + beta_b)
  d(b)/dtime = (b_infinity - b) / tau_b
Component i_Ca_T_g_gate
  values: g = 0.972043
  alpha_g = 0.015 * exp((-(V + 71.7)) / 83.3)
  beta_g = 0.015 * exp((V + 71.7) / 15.4)
  g_infinity = 1 / (1 + exp((V + 60) / 6.6))
  tau_g = 1 / (alpha_g + beta_g)
  d(g)/dtime = (g_infinity - g) / tau_g
Component i_to_1
  values: g_to_1 = 0.141359 milliS per microF
  i_to_1 = g_to_1 * a * (0.8 * i + 0.2 * i2) * (V - E_K)
Component i_to_1_a_gate
  values: a = 0.000423873
  d(a)/dtime = (a_infinity - a) / tau_a
  alpha_a = 25 * exp((V - 76) / 20) / (1 + exp((V - 76) / 20))
  beta_a = 25 * exp((-(V + 54)) / 20) / (1 + exp((-(V + 54)) / 20))
  tau_a = 1 / (alpha_a + beta_a)
  a_infinity = alpha_a / (alpha_a + beta_a)
Component i_to_1_i_gate
  values: i = 0.999094
  d(i)/dtime = (i_infinity - i) / tau_i
  alpha_i = 0.03 / (1 + exp((V + 25) / 15))
  beta_i = 0.1 * exp((V - 40) / 15) / (1 + exp((V - 40) / 15))
  tau_i = 6 + 5 / (1 + exp((V - 16.5) / 10))
  i_infinity = alpha_i / (alpha_i + beta_i)
Component i_to_1_i2_gate
  values: i2 = 0.977737
  d(i2)/dtime = (i2_infinity - i2) / tau_i2
  alpha_i2 = 0.00442 / (1 + exp((V + 26) / 15))
  beta_i2 = 0.05 * exp((V - 10) / 15) / (1 + exp((V - 10) / 15))
  tau_i2 = 21.5 + 30 / (1 + exp((V - 25) / 10))
  i2_infinity = alpha_i2 / (alpha_i2 + beta_i2)
Component i_Kr
  values: g_Kr_max = 0.0400085 milliS per microF
  i_Kr = g_Kr * xr * rr_infinity * (V - E_K)
  g_Kr = g_Kr_max * sqrt(K_o / 5.4)
  rr_infinity = 1 / (1 + exp((V - 5.4) / 20.4))
Component i_Kr_xr_gate
  values: xr = 0.0708494
  d(xr)/dtime = (xr_infinity - xr) / tau_xr
  tau_xr = 900 / (1 + exp(V / 5)) + 100
  xr_infinity = 1 / (1 + exp((-(V + 0.085)) / 12.25))
Component i_Ks
  values: g_Ks_max = 0.0525813 milliS per microF
  i_Ks = g_Ks * xs1 * xs2 * (V - E_Ks)
  g_Ks = g_Ks_max * (1 + 0.6 / (1 + (3.8e-05 / Ca_i)^1.4))
Component i_Ks_xs1_gate
  values: xs1 = 0.00117377
  d(xs1)/dtime = (xs1_infinity - xs1) / tau_xs1
  tau_xs1 = 1 / (7.61e-05 * (V + 44.6) / (1 - exp((-9.97) * (V + 44.6))) + 0.00036 * (V - 0.55) / (exp(0.128 * (V - 0.55)) - 1))
  xs1_infinity = 1 / (1 + exp((-(V - 9)) / 13.7))
Component i_Ks_xs2_gate
  values: xs2 = 0.00117944
  d(xs2)/dtime = (xs2_infinity - xs2) / tau_xs2
  tau_xs2 = 2 * 1 / (7.61e-05 * (V + 44.6) / (1 - exp((-9.97) * (V + 44.6))) + 0.00036 * (V - 0.55) / (exp(0.128 * (V - 0.55)) - 1))
  xs2_infinity = 1 / (1 + exp((-(V - 9)) / 13.7))
Component i_K1
  values: g_K1_max = 0.25 milliS per microF
  i_K1 = (g_K1 * xK1 + 0.004) * (V - E_K)
  g_K1 = g_K1_max * sqrt(K_o / 5.4)
Component i_K1_xK1_gate
  xK1 = alpha_xK1 / (alpha_xK1 + beta_xK1)
  beta_xK1 = (0.49124 * exp(0.08032 * (V + 5.476 - E_K)) + exp(0.06175 * (V - (594.31 + E_K)))) / (1 + exp((-0.5143) * (V + 4.753 - E_K)))
  alpha_xK1 = 1.02 / (1 + exp(0.2385 * (V - (E_K + 59.215))))
Component i_K_p
  values: g_K_p = 0.00276 milliS per microF
  i_K_p = g_K_p * kp * (V - E_K)
  kp = 1 / (1 + exp((7.488 - V) / 5.98))
Component i_to_2
  values: p_Cl = 4e-07 cm per second, z_Cl = -1
  i_to_2 = 20 * i_to_2_max * a
  i_to_2_max = 1 * p_Cl / Cm * z_Cl^2 * V * F^2 / (R * T) * (Cl_i - Cl_o * exp((-z_Cl) * V * F / (R * T))) / (1 - exp((-z_Cl) * V * F / (R * T)))
Component i_to_2_a_gate
  values: a = 0.00149094, km_to_2 = 0.1502 millimolar
  d(a)/dtime = (a_infinity - a) / tau_a
  a_infinity = 1 / (1 + km_to_2 / Ca_r)
  tau_a = 1
Component i_NaCa
  values: X_NaCa = 0.4, i_NaCa_max = 4.5 microA per microF, km_Na_i_1 = 12.3 millimolar, km_Na_o = 87.5 millimolar, km_Ca_i = 0.0036 millimolar, km_Ca_o = 1.3 millimolar, km_Ca_act = 0.000125 millimolar, k_sat = 0.27
  i_NaCa = (X_NaCa * i_NaCa_max * Na_i^3 * Ca_o * exp(0.35 * F * V / (R * T)) - 1.5 * Na_o^3 * Ca_i * exp((-0.65) * F * V / (R * T))) / ((1 + (km_Ca_act / (1.5 * Ca_i))^2) * (1 + k_sat * exp((-0.65) * V * F / (R * T))) * (dNaCa_1 + dNaCa_2))
  dNaCa_1 = km_Ca_o * Na_i^3 + 1.5 * km_Na_o^3 * Ca_i + km_Na_i_1^3 * Ca_o * (1 + 1.5 * Ca_i / km_Ca_i)
  dNaCa_2 = km_Ca_i * Na_o^3 * (1 + Na_i / km_Na_i_1) + Na_i^3 * Ca_o + 1.5 * Na_o^3 * Ca_i
Component i_NaK
  values: g_NaK = 0.61875 microA per microF, km_Na_i_2 = 10 millimolar, km_K_o = 1.5 millimolar
  i_NaK = g_NaK * f_NaK * 1 / (1 + (km_Na_i_2 / Na_i)^2) * K_o / (K_o + km_K_o)
  f_NaK = 1 / (1 + 0.1245 * exp((-0.1) * F * V / (R * T)) + 0.0365 * sigma * exp((-F) * V / (R * T)))
  sigma = 1 / 7 * (exp(Na_o / 67.3) - 1)
Component i_Ca_p
  values: i_Ca_p_max = 0.0575 microA per microF, km_Ca_p = 0.0005 millimolar
  i_Ca_p = i_Ca_p_max * Ca_i / (km_Ca_p + Ca_i)
Component CT_K_Cl
  values: CT_K_Cl_max = 7.0756e-06 millimolar per millisecond
  CT_K_Cl = CT_K_Cl_max * (E_K - E_Cl) / (E_K + 87.8251 - E_Cl)
Component CT_Na_Cl
  values: CT_Na_Cl_max = 9.8443e-06 millimolar per millisecond
  CT_Na_Cl = CT_Na_Cl_max * (E_Na - E_Cl)^4 / ((E_Na - E_Cl)^4 + 87.8251^4)
Component background_currents
  values: g_Na_b = 0.0025 milliS per microF, g_K_b = 0.005 milliS per microF, p_Ca_b = 1.99508e-07 cm per second, g_Cl_b = 0.000225 milliS per microF
  i_Na_b = g_Na_b * (V - E_Na)
  i_K_b = g_K_b * (V - E_K)
  i_Cl_b = g_Cl_b * (V - E_Cl)
  i_Ca_b = 1 * p_Ca_b / Cm * z_Ca^2 * V * F^2 / (R * T) * (gamma_Cai * Ca_i * exp(z_Ca * V * F / (R * T)) - gamma_Cao * Ca_o) / (exp(z_Ca * V * F / (R * T)) - 1)
Component intracellular_ion_concentrations
  values: Na_i = 9.92716 millimolar, Cl_i = 18.9047 millimolar, K_i = 141.967 millimolar, conc_clamp = 1
  d(Na_i)/dtime = conc_clamp * ((-Cm) * (i_Na + i_Na_L + i_Na_b + 3 * i_NaK + 3 * i_NaCa) * a_cap / (Vol_myo * F) + CT_Na_Cl)
  d(K_i)/dtime = conc_clamp * ((-Cm) * (i_to_1 + i_K1 + i_Kr + i_Ks + i_K_p + i_K_b - 2 * i_NaK) * a_cap / (Vol_myo * F) + CT_K_Cl)
  d(Cl_i)/dtime = conc_clamp * ((-Cm) * (i_to_2 + i_Cl_b) * a_cap / (Vol_myo * F) + CT_Na_Cl + CT_K_Cl)
Component Ca_i
  values: Ca_i = 0.000223554 millimolar, km_TRPN = 0.0005 millimolar, km_CMDN = 0.00238 millimolar, TRPN_max = 0.07 millimolar, CMDN_max = 0.05 millimolar
  d(Ca_i)/dtime = (-b_myo) * (Cm * (i_Ca_b + i_Ca_p - 2 * i_NaCa) * a_cap / (2 * Vol_myo * F) + (q_up - q_leak) * Vol_nsr / Vol_myo - q_diff * Vol_ss / Vol_myo)
  CMDN = 2 * CMDN_max * Ca_i / (Ca_i + km_CMDN)^2
  TRPN = 2 * TRPN_max * Ca_i / (Ca_i + km_TRPN)^2
  b_myo = 1 / (1 + TRPN + CMDN)
Component Ca_MK_act
  values: km_Ca_MK = 0.15 millimolar, Ca_MK_trap = 8.78917e-06, alpha_Ca_MK = 0.05 per millisecond, beta_Ca_MK = 0.00068 per millisecond, Ca_MK_0 = 0.05
  Ca_MK_act = Ca_MK_bound + Ca_MK_trap
  d(Ca_MK_trap)/dtime = alpha_Ca_MK * Ca_MK_bound * (Ca_MK_bound + Ca_MK_trap) - beta_Ca_MK * Ca_MK_trap
  Ca_MK_bound = Ca_MK_0 * (1 - Ca_MK_trap) / (1 + km_Ca_MK / Ca_r)
Component Ca_NSR
  values: Ca_NSR = 1.21325 millimolar
  d(Ca_NSR)/dtime = q_up - (q_leak + q_tr * Vol_jsr / Vol_nsr)
Component Ca_JSR
  values: Ca_JSR = 1.14331 millimolar, CSQN_max = 10 millimolar, km_CSQN = 0.8 millimolar
  d(Ca_JSR)/dtime = (q_tr - q_rel) / (1 + CSQN_max * km_CSQN / (km_CSQN + Ca_JSR)^2)
Component Ca_r
  values: Ca_r = 0.000224181 millimolar, km_b_SR = 0.00087 millimolar, km_b_SL = 0.0087 millimolar, b_SR_max = 0.047 millimolar, b_SL_max = 1.124 millimolar, tau_ss = 0.2 millisecond
  d(Ca_r)/dtime = Ca_r_tot * ((-Cm) * i_Ca_L * a_cap / (Vol_ss * z_Ca * F) + q_rel * Vol_jsr / Vol_ss - q_diff)
  q_diff = (Ca_r - Ca_i) / tau_ss
  b_SL = 2 * b_SL_max * Ca_r / (Ca_r + km_b_SL)^2
  b_SR = 2 * b_SR_max * Ca_r / (Ca_r + km_b_SR)^2
  Ca_r_tot = 1 / (1 + b_SR + b_SL)
Component q_rel
  values: g_rel_max = 3000 per millisecond
  q_rel = g_rel * ro * ri * (Ca_JSR - Ca_r)
  g_rel = g_rel_max * vg
  vg = 1 / (1 + exp((g_Ca_L * i_Ca_L_max + 13) / 5))
Component q_rel_ri_gate
  values: ri = 0.780287, tau_Ca_MK_max = 10 millisecond
  d(ri)/dtime = (ri_infinity - ri) / tau_ri
  tau_ri = (350 - tau_Ca_MK) / (1 + exp((Ca_r - 0.003 + 0.003 * Ca_fac) / 0.0002)) + 3 + tau_Ca_MK
  ri_infinity = 1 / (1 + exp((Ca_r - 0.0004 + 0.002 * Ca_fac) / 2.5e-05))
  Ca_fac = 1 / (1 + exp((i_Ca_L + 0.05) / 0.015))
  tau_Ca_MK = tau_Ca_MK_max * 1 * Ca_MK_act / (km_Ca_MK + 1 * Ca_MK_act)
Component q_rel_ro_gate
  values: ro = 1.27857e-09, tau_ro = 3 millisecond
  d(ro)/dtime = (ro_infinity - ro) / tau_ro
  ro_infinity = ro_infinity_JSR * i_Ca_L^2 / (i_Ca_L^2 + 1)
  ro_infinity_JSR = Ca_JSR^1.9 / (Ca_JSR^1.9 + (49.28 * Ca_r / (Ca_r + 0.0028))^1.9)
Component q_leak
  values: q_leak_max = 0.004375 millimolar per millisecond, NSR_max = 15 millimolar
  q_leak = q_leak_max * Ca_NSR / NSR_max
Component q_up
  values: X_q_up = 0.5, q_up_max = 0.004375 millimolar per millisecond, dq_up_Ca_MK_max = 0.75, dkm_plb_max = 0.00017 millimolar, km_up = 0.00092 millimolar
  q_up = X_q_up * (dq_up_Ca_MK + 1) * q_up_max * Ca_i / (Ca_i + km_up - dkm_plb)
  dq_up_Ca_MK = dq_up_Ca_MK_max * Ca_MK_act * 1 / (km_Ca_MK + Ca_MK_act * 1)
  dkm_plb = dkm_plb_max * Ca_MK_act * 1 / (km_Ca_MK + Ca_MK_act * 1)
Component q_tr
  values: tau_tr = 120 millisecond
  q_tr = (Ca_NSR - Ca_JSR) / tau_tr
Component model_parameters
  values: Na_o = 140 millimolar, Ca_o = 1.8 millimolar, K_o = 5.4 millimolar, Cl_o = 100 millimolar, R = 8314 joule per kilomole kelvin, T = 310 kelvin, F = 96485 coulomb per mole, z_Ca = 2, gamma_Cai = 1, gamma_Cao = 0.341, Vol_cell = 0.3454 microlitre, radius = 0.0011 cm, length = 0.01 cm, rcg = 2, Cm = 1 microF per cm2
  a_geo = 2 * 3.14 * radius^2 + 2 * 3.14 * radius * length
  a_cap = rcg * a_geo
  Vol_myo = Vol_cell * 0.68
  Vol_nsr = Vol_cell * 0.0552
  Vol_jsr = Vol_cell * 0.0048
  Vol_ss = Vol_cell * 0.02